Glycolysis in Caldicellulosiruptor saccharolyticus (strain ATCC 43494 / DSM 8903 / Tp8T 6331)

Class: Carbohydrate degradation

Sub-pathway: pyruvate from D-glyceraldehyde 3-phosphate
Step 4 of 5: Enolase, gene eno (Csac_1950), UniProt A4XKV0, EC 4.2.1.11
  (2R)-2-phosphoglycerate = phosphoenolpyruvate + H2O [RHEA:10164]
  Cofactors: Mg(2+)
  Location: Cytoplasm. Secreted. Cell surface
  Evidence for the pathway: by sequence model
